Pathway figure: Programmed cell death: the battlefield between the host and alpha-herpesviruses and a potential avenue for cancer treatment
Paper: Programmed cell death: the battlefield between the host and alpha-herpesviruses and a potential avenue for cancer treatment. Chuankuo Zhao, et al. Oncotarget. 2018 Jul 17;9(55):30704-30719. PMC6078129, F1
Candidate Homo sapiens genes, from OCR of the figure and alias matching: FAS, TRADD, FADD, BAX, BID, PAF1

Caption: Apoptosis is initiated via two different routes: the mitochondrial pathway and death receptor pathway. The mitochondrial pathway is mainly regulated by bcl-2 protein family members. Pro-apoptotic and anti-apoptotic proteins are up- and downregulated, leading to decreased mitochondrial membrane potential and subsequent cytochrome c release from mitochondria. The released cytochrome c can later activate caspase 9, which in turn activates caspase-3. The extrinsic signals are initiated by cell death ligands (FasL, TNF and others) and activate FADD, which subsequently cleaves pro-caspase-8. Cleavage of pro-caspases-8 initiates the activation of caspase-8, which later can directly trigger effector caspases, including caspase-3 and caspase-7. (some inspiration came from these articles [, , ]).
